Pathway figure: Fas-mediated EGF-induced EGFR signaling A proposed model of the robust EGF-induced EGFR signaling pathway mediated by the pro-survival, phosphorylated Fas that can lead to aggressive behavior of cancer cells is presented here
Paper: The tyrosine phosphorylated pro-survival form of Fas intensifies the EGF-induced signal in colorectal cancer cells through the nuclear EGFR/STAT3-mediated pathway. Ngoc Ly Ta, et al. Sci Rep. 2018;8:12424. PMC6102278, Figure 8
Text mining of the figure suggests these Homo sapiens genes: EGF, YES1, STAT3, FAS, SRC, CCND1, EGFR

Caption: Schematic representation of Fas-mediated EGF-induced EGFR signaling A proposed model of the robust EGF-induced EGFR signaling pathway mediated by the pro-survival, phosphorylated Fas that can lead to aggressive behavior of cancer cells is presented here. I. The presence of Fas is required for the efficient autophosphorylation and thus the activation of EGFR. II. Upon the binding with EGF, the Fas-dependent EGFR activation occurs concomitantly with the activation of the non-apoptotic mode of Fas by death-domain tyrosine phosphorylation at Y291. III. A protein complex comprising EGFR, Fas, Yes-1, STAT3, and Src is formed in a pY291 Fas-dependent manner. IV. STAT3 is then phosphorylated by Yes-1. V. pY-Fas, pY-EGFR, and pY-STAT3 are then translocated to the nucleus. VI. The accumulated nuclear EGFR acts as a transcriptional co-activator, possibly in association with STAT3, to upregulate cyclin D1 expression, leading to the enhanced cancer cell proliferation and migration. VII. The pY291-Fas-dependent hyperactivity of STAT3 promotes expressions of its target genes, leading to the upregulation of Akt and Erk activities, and thus the enhanced cancer cell proliferation and migration.
